Automatic matches of the figure's words to Homo sapiens gene names (unchecked): SIRT1, AKT2, GSK3B, FAS

Caption: . Model for the adipogenic regulation of Akt2 and Sirt1 by C/EBPα and PI3K/Akt signaling pathway.
Paper: Sirt1 Inhibits Akt2-Mediated Porcine Adipogenesis Potentially by Direct Protein-Protein Interaction. Weijun Pang, et al. PLoS One. 2013;8(8):e71576. PMC3741135, F9
Pathway figure: Sirt1 Inhibits Akt2-Mediated Porcine Adipogenesis Potentially by Direct Protein-Protein Interaction
